Curated chemical-gene interactions, Comparative Toxicogenomics Database
Organism: Homo sapiens

The compound results in decreased methylation of gene:
- CDKN2A (PMID 17616700)

The compound results in increased expression of:
- CDKN2A (PMID 17616700)

The compound results in decreased expression of protein:
- DNMT1 (PMID 17616700)

Effects on cell and tissue processes:
- the compound analog results in decreased DNA methylation, in Urinary Bladder, Cell Line, Tumor (PMID 17616700)
- the compound results in decreased DNA methylation, in Urinary Bladder, Cell Line, Tumor (PMID 17616700)
- the compound results in decreased DNA methylation, in Colon, Cell Line, Tumor (PMID 17616700)

Compound: S110 compound (MeSH C551539)
